Organism: Homo sapiens

Subunits:
Caspase-8 (CASP8, UniProt Q14790), EC 3.4.22.61. Most upstream protease of the activation cascade of caspases responsible for the TNFRSF6/FAS mediated and TNFRSF1A induced cell death. Binding to the adapter molecule FADD recruits it to either receptor. The resulting aggregate called death-inducing signaling complex (DISC) performs CASP8 proteolytic activation. The active dimeric enzyme is then liberated from the DISC and free to activate downstream apoptotic proteases. Proteolytic fragments of the N-terminal propeptide (termed CAP3, CAP5 and CAP6) are likely retained in the DISC. Cleaves and activates CASP3, CASP4, CASP6, CASP7, CASP9 and CASP10. May participate in the GZMB apoptotic pathways. Cleaves ADPRT. Hydrolyzes the small-molecule substrate, Ac-Asp-Glu-Val-Asp-|-AMC. Likely target for the cowpox virus CRMA death inhibitory protein. Isoform 5, isoform 6, isoform 7 and isoform 8 lack the catalytic site and may interfere with the pro-apoptotic activity of the complex.
FAS-associated death domain protein (FADD, UniProt Q13158). Apoptotic adaptor molecule that recruits caspase-8 or caspase-10 to the activated Fas (CD95) or TNFR-1 receptors. The resulting aggregate called the death-inducing signaling complex (DISC) performs caspase-8 proteolytic activation. Active caspase-8 initiates the subsequent cascade of caspases mediating apoptosis. Involved in interferon-mediated antiviral immune response, playing a role in the positive regulation of interferon signaling.
Leucine-rich repeat serine/threonine-protein kinase 2 (LRRK2, UniProt Q5S007), EC 2.7.11.1. Probable protein kinase whose role is not yet known. May play a role in the phosphorylation of proteins central to Parkinson disease. May also have GTPase activity

Enzyme or complex: LRRK2-FADD-CASP8